EDN3: innate immunity interactions
Curated in InnateDB. Organism: Homo sapiens.

CMA1 hydrolyzes EDN3 (protein cleavage; CMA1 as enzyme, EDN3 as enzyme). protease assay, PMID 9257865